Apoptosis signaling and pathways
Oxygen-sensing mechanisms and the regulation of redox-responsive transcription factors in development and pathophysiology. John J Haddad. Respir Res. 2002;3(1):26-26. PMC150511, F11

Apoptosis signaling and pathways. (A) Schematic model for apoptosis pathways in the perinatal alveolar epithelium. Exposure to ascending ΔpO2 regimen and reactive oxygen species (ROS), a process referred to as chemioxyexcitation, triggers a signaling mechanism that could lead to either apoptosis or activation of NF-κB. NF-κB conveys a protective effect by amplifying Bcl-2 through the antagonism (anti-apoptotic) survival loop. Whereas thiols such as N-acetyl-L-cysteine (NAC) and γ-glutamylcysteinyl-ethyl ester (γ-GCE) promote the survival loop, sulfasalazine (SSA), a selective inhibitor of NF-κB, confers negative regulation favoring apoptosis. Glutathione depletion by L-buthionine-(S,R)-sulfoximine (BSO) upregulates the expression of Bax and p53 through activation of the agonism (pro-apoptotic) death loop, an effect that is mimicked by pyrrolidine dithiocarbamate (PDTC). The likely 'executioners' implicated in apoptosis are the caspases, the final effectors in the death machinery. (B) Schematic model for apoptosis pathways in the perinatal developing lung. The transition from placental to lung-based respiration during the birth transition period constitutes a potential signaling mechanism in the lung. This represents a relative hyperoxic shift, which allows the differential expression of signaling cofactors involved in apoptosis. The downstream pathway mediates suppression of Bcl-2 with pulmonary oxygenation, a phenomenon accompanied by down-regulating Bax. The major participant in regulating cell death ex utero is p53, which switches off the induction of Bcl-2 and rather predominates Bax in controlling apoptosis within the perinatal lung. This reinforces the presumption that signaling pathways mediating apoptosis in response to oxygenation in the developing lung are p53-dependent. The (+) sign indicated positive modulation (up-regulation) and (-) sign indicates negative modulation (down-regulation).
